MNXR155718: reaction in the MetaNetX namespace

Reaction: (2E)-dec-2-enoyl-[acp] (MNXM1092829) + NADPH (MNXM738702) = Decanoyl acyl carrier protein (MNXM1092835) + NADP(+) (MNXM5)
Not balanced or not checked.
Compounds:
- (2E)-dec-2-enoyl-[acp] (MNXM1092829; biggM:dec22enacp)
- NADPH (MNXM738702; chebi:57783), C21H26N7O17P3, charge -4, SMILES NC(=O)C1=CN([C@@H]2O[C@H](COP(=O)([O-])OP(=O)([O-])OC[C@H]3O[C@@H](N4C=NC5=C4N=CN=C5N)[C@H](OP(=O)([O-])[O-])[C@@H]3O)[C@@H](O)[C@H]2O)C=CC1
- Decanoyl acyl carrier protein (MNXM1092835; biggM:decacp)
- NADP(+) (MNXM5; chebi:58349), C21H25N7O17P3, charge -3, SMILES NC(=O)C1=CC=C[N+]([C@@H]2O[C@H](COP(=O)([O-])OP(=O)([O-])OC[C@H]3O[C@@H](N4C=NC5=C4N=CN=C5N)[C@H](OP(=O)([O-])[O-])[C@@H]3O)[C@@H](O)[C@H]2O)=C1

The same reaction in each source database:
- BiGG DEDACP1: Nicotinamide adenine dinucleotide phosphate + Decanoyl acyl carrier protein = H+ + Nicotinamide adenine dinucleotide phosphate - reduced + (2E)-dec-2-enoyl-[acp]
